Reaction: glutathione:lipid-hydroperoxide oxidoreductase
KEGG reaction R03167

[Equation]
Lipid hydroperoxide + 2 Glutathione <=> Lipid + Glutathione disulfide + 2 H2O

[Compounds]
- H2O (C00001, H2O)
- Glutathione (C00051, C10H17N3O6S)
- Glutathione disulfide (C00127, C20H32N6O12S2)
- Lipid hydroperoxide (C01025, HO2R)
- Lipid (C01356)

[Substrate-product pairs]
- Glutathione / Glutathione disulfide (RC00011)

[Pathways]
- Glutathione metabolism (map00480)
- Metabolic pathways (map01100)

[Enzymes]
- phospholipid-hydroperoxide glutathione peroxidase (EC 1.11.1.12)

[Orthologs]
- phospholipid-hydroperoxide glutathione peroxidase (GPX4, K05361): human GPX4

[Comment]
- unclear reaction

[Cross-references]
- RHEA: 19060
